PITPNM3: innate immunity interactions
Curated in InnateDB. Organism: Homo sapiens.

CCL18 interacts with PITPNM3 (physical association). anti bait coimmunoprecipitation, epithelial cell, breast adenocarcinoma cell line, PMID 21481794